# C1y-C8x:O1a-*:C1z+C2y-C8y+C8y; C1z-C8y:O1a-*:C1y+C1z+C5x-C8x+C8y+C5x; C1z-C8y:O2a-*:C1z+C5x+C5x-C8y+C5x+C8y; C5x-C8y:*-*:C1z+C2x+O5x-C8y+C8x+O1a
KEGG reaction class RC02682 (atom-type changes at the reaction centre, the different atoms and the matched atoms)

## Substrate-product pairs
  Tetracenomycin A2 / Tetracenomycin X

## Reactions
  Tetracenomycin A2 <=> Tetracenomycin X (R06714)

## Pathways
  Biosynthesis of type II polyketide products (rn01057)
  Biosynthesis of secondary metabolites (rn01110)
